Organism: Leptothrix cholodnii (strain ATCC 51168 / LMG 8142 / SP-6) (Leptothrix discophora (strain SP-6))

Member: 2-dehydro-3-deoxyphosphooctonate aldolase, gene kdsA (Lcho_1175), UniProt B1Y4K5, EC 2.5.1.55
  D-arabinose 5-phosphate + phosphoenolpyruvate + H2O = 3-deoxy-alpha-D-manno-2-octulosonate-8-phosphate + phosphate [RHEA:14053]
  Location: Cytoplasm
  Evidence for the pathway: by sequence model
Member: 3-deoxy-manno-octulosonate cytidylyltransferase, gene kdsB (Lcho_2557), UniProt B1Y6I6, EC 2.7.7.38
  3-deoxy-alpha-D-manno-oct-2-ulosonate + CTP = CMP-3-deoxy-beta-D-manno-octulosonate + diphosphate [RHEA:23448]
  Location: Cytoplasm
  Evidence for the pathway: by sequence model

Pathway: lipopolysaccharide biosynthesis (bacterial outer membrane biogenesis) in Leptothrix cholodnii (strain ATCC 51168 / LMG 8142 / SP-6) (Leptothrix discophora (strain SP-6)).
